Pentose and glucuronate interconversions in Corynebacterium striatum
Subsystem of iCstr1115FB23 (BioModels MODEL2304270002), a genome-scale metabolic model of Corynebacterium striatum. It holds 2 reactions and 2 genes.

1. UTP-glucose-1-phosphate uridylyltransferase (irreversible), EC 2.7.7.64, 2.7.7.9
   D-Glucose 1-phosphate + H+ + UTP => Diphosphate + UDPglucose  (default)
   Genes: I6I72_RS02635
   Rhea 19889, 19890; KEGG R00289; MetaNetX MNXR143121

2. Ribulose 5-phosphate 3-epimerase, EC 5.1.3.1
   D-Ribulose 5-phosphate <=> D-Xylulose 5-phosphate  (default)
   Genes: rpe
   Rhea 13677, 13678; KEGG R01529; MetaNetX MNXR104083